The Endomembrane protein-70 (EMP70) Family (TC 8.A.68)

Transporter Classification Database family. Class 8: Accessory Factors Involved in Transport; subclass 8.A: Auxiliary transport proteins.

The EMP70 family, also called the nonaspanin or Transmembrane 9 (TM9 or TMN) family, includes thousands of members with 9 or 10 TMSs with one TMS at the N-terminus and 9 more in a 1 + 2 + 2 + 2 + 2 TMS arrangement in the C-terminal halves of the proteins. The transmembrane domain is called the EMP70 domain. Homologues are found in all types of eukaryotes. The EMP70 proteins of plants and fungi are also called the nonaspanin domain superfamily (e.g., TM9SF2 or TM9SF4). TM9 proteins are localized in the secretory pathway of eukaryotic cells and are involved in cell adhesion and phagocytosis (Benghezal et al. 2003).

Hegelund et al. 2010 have investigated the physiological function of TM9 proteins. Cellular copper contents in Saccharomyces cerevisiae varied depending on the presence of TM9 homologues. The same is likely for Arabidopsis thaliana (Gao et al. 2012). A yeast tmn1-3 triple mutant lacking all three endogenous homologues (TMN1-3) showed altered metal homeostasis with a reduction in the cellular Cu contents to 25% of that in the wild-type. Conversely, when TMN1 was overexpressed in yeast, cellular Cu concentrations more than doubled. Both Tmn1p-GFP and Tmn2p-GFP fusion proteins localized to the tonoplast. Yeast vacuolar biogenesis was not affected by the lack or presence of TM9 proteins, neither in the tmn1-3 triple mutant nor in TM9 overexpressing strains. Heterologous expression in yeast of AtTMN7, a TM9 homologue from Arabidopsis, affected Cu homeostasis similar to the overexpression of TMN1. In Arabidopsis, the two TM9 homologues AtTMN1 and AtTMN7 were ubiquitously expressed. AtTMN7 promoter constructs driving the expression of GFP showed elevated expression of AtTMN7 in the root elongation zone. It was concluded that TM9 homologues from S. cerevisiae and A. thaliana have the ability to affect the intracellular Cu balance. It is likely that TM9 proteins are transporters of heavy metals, possibly catalyzing transport from the cytoplasm to the vacuolar lumen.

An inverted pH gradient across cell membranes is a typical feature of malignant cancer cells that are characterized by extracellular acidosis and cytosol alkalization. These dysregulations are able to create a unique milieu that favors tumor progression, metastasis and chemo/immune-resistance traits of solid tumors. A key event mediating tumor cell pH alterations is an aberrant activation of ion channels and proton pumps such as H+-vacuolar-ATPase (V-ATPase). TM9SF4 is related to cannibal behavior of metastatic melanoma cells (Bergeret et al. 2008). TM9SF4 is V-ATPase-associated and is involved in V-ATPase activation (Lozupone et al. 2009; Lozupone et al. 2015). In HCT116 and SW480 colon cancer cell lines, TM9SF4 interacts with the ATP6V1H subunit of the V-ATPase V1 sector. Suppression of TM9SF4 with small interfering RNAs strongly reduces assembly of V-ATPase V0/V1 sectors, thus reversing the tumor pH gradient with a decrease of cytosolic pH, alkalization of intracellular vesicles and a reduction of extracellular acidity. Such effects are associated with a significant inhibition of the invasive behavior of colon cancer cells and with an increased sensitivity to the cytotoxic effects of 5-fluorouracil. A principle role of TM9 proteins is to serve as intramembrane cargo receptors, controlling exocytosis and surface localization of a subset of membrane proteins (Perrin et al. 2015).

Nonaspanins (TM9SF) are characterized by an N-terminal TMS, followed by a large hydrophylic domain of about 180 aas, and nine putative transmembrane domains. There are 3 in Saccharomyces cerevisiae, Dictyostelium discoideum, and Drosophila melanogaster, and four members are reported in mammals (TM9SF1-TM9SF4). Genetic studies in Dictyostelium and Drosophila have shown that TM9SF members are required for adhesion and phagocytosis in innate immune response, and human TM9SF1 plays a role in the regulation of autophagy, and human TM9SF4 in tumor cannibalism. Pruvot et al. 2010 reported that the zebrafish genome encodes five members of this family, TM9SF1-TM9SF5. Expression analysis showed that all members are maternally expressed and continue to be present throughout embryogenesis to adults. Bioinformatic analyses of 80 TM9SF protein sequences from yeast, plants and animals, revealed a conserved protein structure. An evolutionarily conserved immunoreceptor tyrosine-based inhibition motif was identifed in the cytoplasmic domain between TMS 7 and TMS 8 in TM9SF1, TM9SF2, TM9SF4 and TM9SF5. A conserved TRAF2 binding domain exists in the cytoplasmic regions of TM9SF2, TM9SF3, TM9SF4, and TM9SF5. This suggests that TM9SF proteins play a regulatory role in a specific and ancient cellular mechanism that is involved in innate immunity. Thus, these proteins, although possible heavy metal transporters, are auxilary subunits for other processes and are therefore retained in TC subclass 8.A. Some of these proteins may be homologous to ABC protein of TC subfamily 3.A.1.205.

Processes possibly mediated by EMP70 homologues are:

Copper ions (cytoplasm) ⟶ Copper ions (vacuole)

Regulation of the V-type ATPase

Exocytosis and surface localization of some membrane protein